Reaction: pyruvate + NH4(+) + p-Hydroxyphenylacetothiohydroximate = S-(Hydroxyphenylacetothiohydroximoyl)-L-cysteine + H2O
Mass and charge balanced.
Compounds:
- pyruvate (MNXM23; chebi:15361), C3H3O3, charge -1, SMILES CC(=O)C(=O)[O-]
- NH4(+) (MNXM729302; chebi:28938), H4N, charge 1, SMILES [H][N+]([H])([H])[H]
- p-Hydroxyphenylacetothiohydroximate (MNXM7617; chebi:80981), C8H9NO2S, charge 0, SMILES O/N=C(\S)CC1=CC=C(O)C=C1
- S-(Hydroxyphenylacetothiohydroximoyl)-L-cysteine (MNXM7750; chebi:80980), C11H14N2O4S, charge 0, SMILES N[C@@H](CS/C(CC1=CC=C(O)C=C1)=N\O)C(=O)O
- H2O (WATER; mnx:WATER), H2O, charge 0, SMILES [H]O[H]

The same reaction in each source database:
- KEGG: S-(Hydroxyphenylacetothiohydroximoyl)-L-cysteine + H2O <=> p-Hydroxyphenylacetothiohydroximate + Pyruvate + Ammonia
- MetaCyc: (Z)-1-(L-cystein-S-yl)-N-hydroxy-2-(4-hydroxyphenyl)ethan-1-imine + H2O => (Z)-N-hydroxy-2-(4-hydroxyphenyl)acetimidothioate + pyruvate + ammonium + H+
- ModelSEED: H2O + S-(Hydroxyphenylacetothiohydroximoyl)-L-cysteine = NH3 + Pyruvate + H+ + p-Hydroxyphenylacetothiohydroximate
- ModelSEED: H2O + S-(Hydroxyphenylacetothiohydroximoyl)-L-cysteine = Pyruvate + H+ + p-Hydroxyphenylacetothiohydroximate + NH4+

Names: S-(hydroxyphenylacetothiohydroximoyl)-L-cysteine phenylacetothiohydroximate-lyase (deaminating; pyruvate-forming); R08660; S-(hydroxyphenylacetothiohydroximoyl)-L-cysteine phenylacetothiohydroximate-lyase (deaminating; S-(hydroxyphenylacetothiohydroximoyl)-L-cysteinephenylacetothiohydroximate-lyase (deaminating; pyruvate-forming); cysteine-S-conjugate beta-lyase
EC numbers: 4.4.1.-; 4.4.1.13 (cysteine-S-conjugate beta-lyase)
Source identifiers: KEGG R08660, MetaCyc RXN-19596, ModelSEED rxn14130, ModelSEED rxn45780
MetaNetX MNXR112175
